Organism: Campylobacter jejuni subsp. doylei (strain ATCC BAA-1458 / RM4099 / 269.97)

Sub-pathway: D-glyceraldehyde 3-phosphate and glycerone phosphate from D-glucose
Step 2 of 4: Glucose-6-phosphate isomerase, gene pgi (JJD26997_1267), UniProt A7H491, EC 5.3.1.9
  alpha-D-glucose 6-phosphate = beta-D-fructose 6-phosphate [RHEA:11816]
  Location: Cytoplasm
  Evidence for the pathway: by sequence model

Sub-pathway: D-glyceraldehyde 3-phosphate from glycerone phosphate
Step 1 of 1: Triosephosphate isomerase, gene tpiA (JJD26997_1735), UniProt A7H5C4, EC 5.3.1.1
  D-glyceraldehyde 3-phosphate = dihydroxyacetone phosphate [RHEA:18585]
  Location: Cytoplasm
  Evidence for the pathway: by sequence model

Sub-pathway: pyruvate from D-glyceraldehyde 3-phosphate
Step 2 of 5: Phosphoglycerate kinase, gene pgk (JJD26997_1736), UniProt A7H5C5, EC 2.7.2.3
  (2R)-3-phosphoglycerate + ATP = (2R)-3-phospho-glyceroyl phosphate + ADP [RHEA:14801]
  Location: Cytoplasm
  Evidence for the pathway: by sequence model
Step 3 of 5: 2,3-bisphosphoglycerate-independent phosphoglycerate mutase, gene gpmI (JJD26997_1510), UniProt A7H4U3, EC 5.4.2.12
  (2R)-2-phosphoglycerate = (2R)-3-phosphoglycerate [RHEA:15901]
  Cofactors: Mn(2+)
  Function: Catalyzes the interconversion of 2-phosphoglycerate and 3-phosphoglycerate.
  Evidence for the pathway: by sequence model
Step 4 of 5: Enolase, gene eno (JJD26997_2046), UniProt A7H622, EC 4.2.1.11
  (2R)-2-phosphoglycerate = phosphoenolpyruvate + H2O [RHEA:10164]
  Cofactors: Mg(2+)
  Location: Cytoplasm. Secreted. Cell surface
  Evidence for the pathway: by sequence model

Pathway: glycolysis (carbohydrate degradation) in Campylobacter jejuni subsp. doylei (strain ATCC BAA-1458 / RM4099 / 269.97).
